MNXR142620: Alpha,alpha-trehalase (glc-B)

Reaction: 2 beta-D-glucose = alpha,alpha-trehalose + H2O
Mass and charge balanced.
Compounds:
- beta-D-glucose (MNXM1364060; chebi:15903), C6H12O6, charge 0, SMILES OC[C@H]1O[C@@H](O)[C@H](O)[C@@H](O)[C@@H]1O
- alpha,alpha-trehalose (MNXM1364185; chebi:16551), C12H22O11, charge 0, SMILES OC[C@H]1O[C@H](O[C@H]2O[C@H](CO)[C@@H](O)[C@H](O)[C@H]2O)[C@H](O)[C@@H](O)[C@@H]1O
- H2O (WATER; mnx:WATER), H2O, charge 0, SMILES [H]O[H]
EC numbers: 3.2.1.28 (alpha,alpha-trehalase)

The same reaction in each source database:
- BiGG AATHB (Alpha,alpha-trehalase (glc-B)): 2 D-Glucose = H2O H2O + Trehalose
- ModelSEED rxn15001 (alpha,alpha-trehalase (glc-B); Alpha,alpha-trehalase; R_AATHB; Trehalase; alpha,alpha-trehalase): H2O + TRHL = 2 beta-D-Glucose
- ModelSEED rxn29921 (Trehalase; Alpha,alpha-trehalase; TREHALA-RXN.e; alpha,alpha-trehalase; alpha,alpha-trehalase (glc-B)): H2O + TRHL = 2 beta-D-Glucose
- ModelSEED rxn31094 (TREHALA-RXN; Alpha,alpha-trehalase; Trehalase; alpha,alpha-trehalase; alpha,alpha-trehalase (glc-B); reac_1360): H2O + TRHL = 2 beta-D-Glucose
- ModelSEED rxn32301 (Alpha,alpha-trehalase; Trehalase; alpha,alpha-trehalase; alpha,alpha-trehalase (glc-B); rxn1579_m): H2O + TRHL = 2 beta-D-Glucose
